epha3, eph-like kinase 1 (Danio rerio)

Lipid-related gene in the LIPID MAPS Proteome Database (LMP011468). Gene ID 30311. UniProt O13146.

Synonyms: rtk7; epha3; zgc:100780; etID309879.24
EC Number: 2.7.10.1
Reactome pathways: EPH-ephrin mediated repulsion of cells; EPHA-mediated growth cone collapse; POU5F1 (OCT4), SOX2, NANOG activate genes related to proliferation; Transcriptional regulation of pluripotent stem cells
GO function: ATP binding (IEA); GPI-linked ephrin receptor activity (ISS)
GO process: cell migration (ISS); ephrin receptor signaling pathway (ISS); fasciculation of motor neuron axon (ISS); fasciculation of sensory neuron axon (ISS); regulation of Rho GTPase activity (ISS); regulation of actin cytoskeleton organization (ISS); regulation of epithelial to mesenchymal transition (ISS); regulation of focal adhesion assembly (ISS); regulation of microtubule cytoskeleton organization (ISS)
GO component: early endosome (ISS); integral component of plasma membrane (ISS)
Domains: Ephrin receptor ligand binding domain; Ephrin receptor type-A /type-B; Ephrin receptor, transmembrane domain; Fibronectin type III; Galactose-binding domain-like; Immunoglobulin-like fold; Insulin-like growth factor binding protein, N-terminal; Protein kinase domain; Protein kinase, ATP binding site; Protein kinase-like domain; Serine-threonine/tyrosine-protein kinase catalytic domain; Sterile alpha motif domain; Sterile alpha motif, type 2; Sterile alpha motif/pointed domain; Tyrosine-protein kinase, active site; Tyrosine-protein kinase, catalytic domain; Tyrosine-protein kinase, receptor class V, conserved site